# Ncf1 (neutrophil cytosolic factor 1)

Organism: Rattus norvegicus
Source: PhosphoSitePlus regulatory sites

Modified sites with a known effect (1):
- S316 phosphorylation: AQSIHQRsRKRLSQD | domain NECFESHC | process: neural plasticity | note: phosphorylation is required for LTD synaptic plasticity | PMID 30181899

Protein type: EC 1.-.-.-; Oxidoreductase
UniProt: F1M707
